Set: C2H2_TRANSCRIPTION_FACTOR_FAMILY
Species: Arabidopsis thaliana
Database: PlantGSEA
Description: C2H2 Transcription Factor Family
Collection: other

Genes (208):
AGD13, APTX, AT1G01350, AT1G01930, AT1G02030, AT1G02040, AT1G04445, AT1G04850, AT1G08890, AT1G08900, AT1G11490, AT1G14580, AT1G26590, AT1G26610, AT1G29570, AT1G29600, AT1G36950, AT1G43860, AT1G49900, AT1G50670, AT1G52430, AT1G52450, AT1G54720, AT1G55460, AT1G65110,
AT1G65120, AT1G65130, AT1G65200, AT1G66500, AT1G68360, AT1G70790, AT1G74250, AT1G75710, AT2G15740, AT2G18490, AT2G19380, AT2G26940, AT2G27630, AT2G27650, AT2G28200, AT2G28710, AT2G29660, AT2G32600, AT2G34230, AT2G34240, AT2G36930, AT2G41835, AT2G45120, AT2G47090, AT2G48100,
AT3G01030, AT3G02790, AT3G02860, AT3G05150, AT3G05155, AT3G05160, AT3G05400, AT3G05760, AT3G07940, AT3G10470, AT3G14740, AT3G27970, AT3G29340, AT3G45260, AT3G46070, AT3G46080, AT3G47890, AT3G47910, AT3G49930, AT3G52800, AT3G53600, AT3G53820, AT3G57480, AT3G60580, AT3G62240,
AT3G62850, AT4G04404, AT4G12240, AT4G17810, AT4G25610, AT4G26030, AT4G27240, AT4G31420, AT5G01160, AT5G01860, AT5G02660, AT5G03510, AT5G04390, AT5G05120, AT5G10970, AT5G12850, AT5G14140, AT5G15480, AT5G16470, AT5G18550, AT5G20220, AT5G22480, AT5G22890, AT5G22990, AT5G26610,
AT5G27880, AT5G40310, AT5G40710, AT5G42640, AT5G43540, AT5G43620, AT5G51530, AT5G52010, AT5G54630, AT5G60470, AT5G61190, AT5G61470, AT5G61940, AT5G61950, AT5G63280, ATO, BTS, DAZ1, DAZ2, DNF, DOT5, ELF6, EMB1303, EMF2, FIS2,
FZF, GIS, GIS2, HAM1, HAM2, HD2C, HDA3, IDD1, IDD11, IDD12, IDD14, IDD16, IDD2, IDD4, IDD5, IDD7, IPT2, JAG, JKD, KNU, LATE, LRP1, MBD9, MEE20, MGP,
NTT, NUB, NUC, PCFS4, PEI1, PMZ, PRMT3, PUX2, RBE, REF6, RHL41, SE, SEU, SGR5, SHI, SRS3, SRS4, SRS5, SRS6, SRS7, SRS8, STOP1, STY1, STY2, STZ,
SUF4, SUP, SUVR5, TAC1, TFIIIA, TT1, URO, VIM3, VRN2, WIP3, WIP4, WIP5, YY1, ZAC, ZAT11, ZAT6, ZAT7, ZF1, ZF2, ZF3, ZFN1, ZFN2, ZFN3, ZFP1, ZFP10,
ZFP11, ZFP2, ZFP3, ZFP4, ZFP5, ZFP6, ZFP7, ZFP8
